Causal activity model. Organism: Homo sapiens.

1. cytokine activity, enabled by IL36B [sequence similarity: GO_REF:0000024]
   input: IL36R [GO_REF:0000024]; IL36R [GO_REF:0000024]
   occurs in: extracellular region [GO_REF:0000024]
   part of: cytokine-mediated signaling pathway (part of positive regulation of inflammatory response) [GO_REF:0000024]
   directly positively regulates (+) step 2 (IL36R cytokine receptor activity) [sequence similarity: GO_REF:0000024]

2. cytokine receptor activity, enabled by IL36R [sequence similarity: GO_REF:0000024]
   occurs in: plasma membrane (part of CD4-positive, alpha-beta T cell) [GO_REF:0000024]
   part of: cytokine-mediated signaling pathway (part of positive regulation of inflammatory response) [GO_REF:0000024]
   is causally upstream of, positive effect (+) step 3 (IFNG cytokine activity) [sequence similarity: GO_REF:0000024]

3. cytokine activity, enabled by IFNG [sequence similarity: GO_REF:0000024]
   occurs in: extracellular region [GO_REF:0000024]
   part of: positive regulation of T-helper 1 cell differentiation (part of positive regulation of inflammatory response) [GO_REF:0000024]

Gene products: IFNG, IL36B, IL36R

Model: IL-36 signaling in T cell activation (Human)
Human model inferred by ISS (ECO:0000250, GO_REF:0000024) from mouse model gomodel:6ac817cf00000014 "IL-36 signaling in T cell activation (Mouse)"; with/from = mouse MGI orthologs. Created with GO AI HUB.